Class: enzyme

Ligands:
AZD7648 (inhibitor, inhibition, selective; pIC50 7.0; human; PMID 31851518)
AZD7648 (inhibitor, inhibition, selective; pIC50 9.2; human; PMID 31851518)
BAY-8400 (inhibitor, inhibition; pIC50 7.1; human; PMID 34428039)
DNA-PK inhibitor III (inhibitor, inhibition; pIC50 6.9; mouse; PMID 22835870)
DNA-PK inhibitor V (inhibitor, inhibition; pIC50 6.6; human; PMID 17562705)
KU-0060648 (inhibitor, inhibition; pIC50 8.3; human; PMID 23855836)
NU-7026 (inhibitor, inhibition; pIC50 6.6; human; PMID 12941339)
NU-7441 (inhibitor, inhibition; pIC50 7.8; human; PMID 15546735)
PI-103 (inhibitor, inhibition; pIC50 7.6; human; PMID 19584227)
PIK-75 (inhibitor, inhibition; pIC50 8.7; human; PMID 16647110)
PP121 (inhibitor, inhibition; pIC50 7.2; human; PMID 18849971)
XRD-0394 (inhibitor, inhibition; pIC50 9.2; human)
compound 82 [PMID: 21332118] (inhibitor, inhibition; pKi 8.5; human; PMID 21332118)
lartesertib (inhibitor, inhibition; pIC50 6.2; human)
peposertib (inhibitor, inhibition; pIC50 8.5; human)
torin 2 (inhibitor, inhibition; pIC50 9.3; human; PMID 21322566)
wortmannin (inhibitor, inhibition; pKi 6.9; human; PMID 22835870)

Target: protein kinase, DNA-activated, catalytic subunit
Family: Other PIKK family kinases
Genes: human PRKDC; mouse Prkdc; rat Prkdc